Model Showing the Function of AtE2Fc in Relation to Cell Division and Development.Information for AtE2Fa/DPa is adapted from
Arabidopsis E2Fc Functions in Cell Division and Is Degraded by the Ubiquitin-SCFAtSKP2 Pathway in Response to Light. Juan Carlos del Pozo, et al. Plant Cell. 2002 Dec;14(12):3057-3071. PMC151202, F8

Model Showing the Function of AtE2Fc in Relation to Cell Division and Development.Information for AtE2Fa/DPa is adapted from .
